MNXR189399: 3-Hydroxycyclohexanone:acceptor 1-oxidoreductase

Reaction: AH2 + Dihydroresorcinol = A + 3-hydroxycyclohexanone
Not balanced or not checked.
EC numbers: 1.1.99.26 (3-hydroxycyclohexanone dehydrogenase)

The same reaction in each source database:
- ModelSEED rxn06343 (3-Hydroxycyclohexanone:acceptor 1-oxidoreductase; R03212): 3-Hydroxycyclohexanone + A = Dihydroresorcinol + AH2
